Data on one enzyme class from the literature (BRENDA) (part 5 of 7)
Reaction: (2R)-2,3-dihydroxy-3-methylbutanoate + NADP+ = (2S)-2-hydroxy-2-methyl-3-oxobutanoate + NADPH + H+

kcat/KM (continued):
- 1.1 mM-1 s-1 for NADH (mutant R48P/S51L/S52D/R84A, pH not specified in the publication, temperature not specified in the publication); Alicyclobacillus acidocaldarius subsp. acidocaldarius [Brinkmann-Chen 2013]
- 1.11 mM-1 s-1 for 2-Hydroxy-2-methyl-3-oxobutanoate (pH 8.0 25°C); Streptomyces viridifaciens [Verdel-Aranda 2015]
- 1.23 mM-1 s-1 for (S)-2-acetolactate (pH 8.0, 37°C, 2 mM Mg2+, cofactor: NADPH); Sulfolobus acidocaldarius [Chen 2018]
- 1.4 mM-1 s-1 for NADPH (wild-type enzyme, pH 8.0, 30°C); Streptococcus pneumoniae [Kim 2019]
- 1.66 mM-1 s-1 for (S)-2-acetolactate (pH 8.0, 37°C, 10 mM Mg2+, cofactor: NADH); Sulfolobus acidocaldarius [Chen 2018]
- 10.2 mM-1 s-1 for (S)-2-acetolactate (wild type enzyme, with NADPH as cosubstrate, at pH 7.0 and 50°C); Meiothermus ruber [Reisse 2015]
- 10.3 mM-1 s-1 for (S)-2-acetolactate (pH 8.0, 60°C, 2 mM Mg2+, cofactor: NADPH); Sulfolobus acidocaldarius [Chen 2018]
- 10.36 mM-1 s-1 for NADPH (pH 8.0, 22°C); Corynebacterium glutamicum [Lee 2019]
- 11.67 mM-1 s-1 for 2-hydroxy-2-ethyl-3-oxobutanoate (pH 8.0 25°C); Escherichia coli [Verdel-Aranda 2015]
- 11.92 mM-1 s-1 for 3-Hydroxy-3-methyl-2-oxobutanoate (pH 8.0 25°C); Escherichia coli [Verdel-Aranda 2015]
- 120 mM-1 s-1 for 2-acetolactate (at pH 8.0, temperature not specified in the publication); Oryza sativa [Tadrowski 2016]
- 13.1 mM-1 s-1 for 3-hydroxy-3-ethyl-2-oxobutanoate (pH 8.0 25°C); Escherichia coli [Verdel-Aranda 2015]
- 14.58 mM-1 s-1 for (S)-2-acetolactate (pH 8.0, 60°C, 10 mM Mg2+, cofactor: NADPH); Sulfolobus acidocaldarius [Chen 2018]
- 185.8 mM-1 s-1 for NADPH (pH 8.0, 25°C); Sulfolobus acidocaldarius [Chen 2018]
- 2.4 mM-1 s-1 for 2-acetolactate (at pH 8.0, temperature not specified in the publication); Escherichia coli [Tadrowski 2016]
- 2.63 mM-1 s-1 for (S)-2-acetolactate (pH 8.0, 37°C, 10 mM Mg2+, cofactor: NADPH); Sulfolobus acidocaldarius [Chen 2018]
- 25.9 mM-1 s-1 for (S)-2-acetolactate (mutant enzyme T84S, with NADPH as cosubstrate, at pH 7.0 and 50°C); Meiothermus ruber [Reisse 2015]
- 27 mM-1 s-1 for 2-acetolactate (pH 8.0, 25°C); Campylobacter jejuni [Wun 2020]
- 3.3 mM-1 s-1 for 3-hydroxypyruvate (at pH 8.0, temperature not specified in the publication); Escherichia coli [Tadrowski 2016]
- 3.66 mM-1 s-1 for (S)-2-acetolactate (pH 8.0, 60°C, 2 mM Mg2+, cofactor: NADH); Sulfolobus acidocaldarius [Chen 2018]
- 34.1 mM-1 s-1 for (S)-2-acetolactate (mutant enzyme T84S, with NADH as cosubstrate, at pH 7.0 and 50°C); Meiothermus ruber [Reisse 2015]
- 37 mM-1 s-1 for NADPH (wild-type, pH not specified in the publication, temperature not specified in the publication); Alicyclobacillus acidocaldarius subsp. acidocaldarius [Brinkmann-Chen 2013]
- 4.16 mM-1 s-1 for 3-hydroxypyruvate (at pH 8.0, temperature not specified in the publication); Oryza sativa [Tadrowski 2016]
- 4.6 mM-1 s-1 for (S)-2-acetolactate (wild type enzyme, with NADH as cosubstrate, at pH 7.0 and 50°C); Meiothermus ruber [Reisse 2015]
- 4.88 mM-1 s-1 for (S)-2-acetolactate (pH 8.0, 60°C, 6 mM Mg2+, cofactor: NADH); Sulfolobus acidocaldarius [Chen 2018]
- 54.5 mM-1 s-1 for NADPH (wild type enzyme, at pH 7.0 and 50°C); Meiothermus ruber [Reisse 2015]
- 7.14 mM-1 s-1 for 2-Hydroxy-2-methyl-3-oxobutanoate (pH 8.0 25°C); Escherichia coli [Verdel-Aranda 2015]
- 9 mM-1 s-1 for NADH (wild-type, pH not specified in the publication, temperature not specified in the publication); Alicyclobacillus acidocaldarius subsp. acidocaldarius [Brinkmann-Chen 2013]
- 9.5 mM-1 s-1 for NADH (pH 8.0, 25°C); Sulfolobus acidocaldarius [Chen 2018]

Specific activity:
- the specific activity with pyruvate is 1% and with 2-ketovalerate, 2-ketopantoate and 2-ketobutyrate is 8% of that of 2-acetolactate, comparison of activities of wild-type and mutant enzymes; Escherichia coli [Tyagi 2005a]
- 0.15 µmol/min/mg; Corynebacterium glutamicum [Leyval 2003]
- 0.4 µmol/min/mg (substrate: hydroxypyruvate, pH 8.0, 25°C); Mycobacterium tuberculosis [Wun 2020]
- 0.5 µmol/min/mg (substrate: hydroxypyruvate, pH 8.0, 25°C); Campylobacter jejuni [Wun 2020]
- 1.4 µmol/min/mg (purified recombinant enzyme, substrate 2-acetolactate); Oryza sativa [Lee 2005]
- 1.4 µmol/min/mg (substrate: 2-acetolactate, pH 8.0, 25°C); Campylobacter jejuni [Wun 2020]
- 1.9 µmol/min/mg (Arabidopsis thaliana acetohydroxy acid synthase is genetically fused in frame with the nucleotide sequence coding for the Spinacia oleracea acetohydroxy acid isomeroreductase and expressed in E. coli); Spinacia oleracea [Dumas 1997]
- 1.9 µmol/min/mg (purified enzyme); Escherichia coli [Aulabaugh 1990]
- 1.91 µmol/min/mg; Salmonella enterica subsp. enterica serovar Typhimurium [Arfin 1969]
- 1.97 µmol/min/mg (purified recombinant enzyme, substrate hydroxypyruvate); Oryza sativa [Lee 2005]
- 18.5 µmol/min/mg; Neurospora crassa [Kiritani 1966]
- 3 µmol/min/mg (deletion mutant DELTA423-430/F431S); Spinacia oleracea [Wessel 1998]
- 3.04 µmol/min/mg; Hordeum vulgare [Durner 1993]
- 3.79 µmol/min/mg; Spinacia oleracea [Dumas 1989]
- 4.94 µmol/min/mg; Salmonella enterica subsp. enterica serovar Typhimurium [Hofler 1975]
- 5 µmol/min/mg; Spinacia oleracea [Dumas 1992]
- 6 µmol/min/mg (substrate: (2S)-2-acetolactate, pH 8.0, 25°C); Mycobacterium tuberculosis [Wun 2020]

Function:
- drug target (anti-tuberculosis drug target); Mycobacterium tuberculosis [Krishna 2020]
- drug target (target for the discovery of biocides); Campylobacter jejuni, Mycobacterium tuberculosis [Wun 2020]
- drug target (the enzyme is a TB drug target); Mycobacterium tuberculosis [Lin 2021]
- drug target (the enzyme is a TB drug target and 6-hydroxy-2-methylthiazolo[4,5-d]pyrimidine-5,7(4H,6H)-dione (NSC116565) is a promising lead for anti-TB drug development); Mycobacterium tuberculosis [Lin 2021]
- drug target (the enzyme is present in bacteria but not in humans, making it an attractive proposition for drug discovery); Mycobacterium tuberculosis [Krishna 2019]
- drug target (the enzyme is responsible for the second step of the biosynthesis of branched chain amino acids in plants and microorganisms and thus serves as a key inhibition target potentially without effects on mammals); Staphylococcus aureus [Yu 2020]
- drug target potential drug target for bacterial infections including Mycobacterium tuberculosis; Staphylococcus aureus [Bayaraa 2020]
- drug target potential drug target for bacterial infections including Mycobacterium tuberculosis Mycobacterium tuberculosis; Mycobacterium tuberculosis [Bayaraa 2020]
- metabolism (one of the key enzymes for the synthesis of branched-chain amino acids isoleucine, leucine and valine); Spinacia oleracea [Wang 2009a]
- metabolism (second enzyme in the branched chain amino acid biosynthesis pathway); Mycobacterium tuberculosis [Lin 2021]
- metabolism (second enzyme in the branched-chain amino acid biosynthesis pathway); Mycobacterium tuberculosis [Krishna 2019]
- metabolism (second enzyme in the branched-chain amino acid pathway); Corynebacterium glutamicum [Lee 2019]
- metabolism (the enzyme catalyzes the first common step in biosynthesis of branched-chain amino acids isoleucine, leucine and valine); Oryza sativa [Liu 2009]
- metabolism (the enzyme catalyzes the second step in the BCAA biosynthetic pathway); Streptococcus pneumoniae [Kim 2019]
- metabolism (the enzyme is involved in the branched chain amino acid biosynthesis pathway); Mycobacterium tuberculosis [Krishna 2020]
- metabolism (the enzyme is involved in the branched-chain amino acid biosynthesis); Campylobacter jejuni, Mycobacterium tuberculosis [Wun 2020]
- metabolism (the enzyme is involved in the branched-chain amino acid biosynthesis pathway); Oryza sativa [Leung 2009]
- metabolism (the enzyme serves as a key inhibition target potentially without effects on mammals); Staphylococcus aureus [Yu 2020]
- metabolism second enzyme in the branched-chain amino acid biosynthesis pathway; Mycobacterium tuberculosis, Staphylococcus aureus [Bayaraa 2020]
- physiological function (the enzyme is responsible for the second step of the biosynthesis of branched chain amino acids in plants and microorganisms); Staphylococcus aureus [Yu 2020]

Localisation:
- chloroplast; Spinacia oleracea [Dumas 1989, Dumas 1992, Dumas 1994]
- mitochondrion; Saccharomyces cerevisiae [Ryan 1974, Omura 2008]

Source tissue:
- ketol-acid reductoisomerase (Ilv5p), isocitrate lyase (Icl1p), fructose biphosphate aldolase (Fba1p) and pyruvate decarboxylase (Pdc2p) are present in the histatin-resistant derivative strain 132A but absent in the in the parent strain; Candida albicans [Fitzgerald-Hughes 2007]
- cyst (germinating, with appressoria, high expression level); Phytophthora infestans [Grenville-Briggs 2005]
- leaf; Spinacia oleracea [Dumas 1992]
- root; Pisum sativum, Medicago sativa, Brassica rapa subsp. oleifera, Echinochloa crus-galli, Amaranthus retroflexus, Digitaria adscendens [Zabalza 2005, Wang 2005]
- shoot; Hordeum vulgare [Durner 1993]

Post-translational modification:
- lipoprotein (purified enzyme contains 39-46% lipid); Neurospora crassa [Kiritani 1966]

Variants:
- D191G (crystal structure of the mutants (R49E, D83G, D191G and E195S) reveals local conformational changes only in the NADP(H) binding site. Mutant enzyme exhibits significantly reduced activities compared to wild-type enzyme); Streptococcus pneumoniae [Kim 2019]
- D191K (mutant enzyme exhibits significantly reduced activities compared to wild-type enzyme); Streptococcus pneumoniae [Kim 2019]
- D217E (less than 4% reductoisomerase activity in comparison to wild-type enzyme); Escherichia coli [Tyagi 2005a]
- D217N (less than 4% reductoisomerase activity in comparison to wild-type enzyme); Escherichia coli [Tyagi 2005a]
- D83G (crystal structure of the mutants (R49E, D83G, D191G and E195S) reveals local conformational changes only in the NADP(H) binding site. Mutant enzyme exhibits significantly reduced activities compared to wild-type enzyme); Streptococcus pneumoniae [Kim 2019]
- DELTA1-17 (mutant with N-terminal 17-residue deletion: cellular localisation similar to wild-type, introduction into an ilv5DELTA strain, lacking the ilv5 gene, complements isoleucine and valine synthesis); Saccharomyces cerevisiae [Omura 2008]
- DELTA1-33 (mutant with N-terminal 33-residue deletion: cellular localisation predominatly in the cytosol rather than in mitochondria. Deletion of the N-terminal 33 residues is sufficient to largely impair the protein's targeting to mitochondria. Introduction into an ilv5DELTA strain, lacking the ilv5 gene, complements isoleucine and valine synthesis); Saccharomyces cerevisiae [Omura 2008]
- DELTA1-40 (mutant with N-terminal 40-residue deletion: cellular localisation throughout the cytosol rather than in mitochondria); Saccharomyces cerevisiae [Omura 2008]
- DELTA1-46 (mutant with N-terminal 46-residue deletion: cellular localisation throughout the cytosol rather than in mitochondria. This mutant shows the largest steady-state protein level. Introduction into an ilv5DELTA strain, lacking the ilv5 gene, does not complements isoleucine and valine synthesis. Introduction into an industrial lager brewing strain, a robust expression of DELTA46 is as effective as that of a wild-type Ilv5p in lowering the total Vicinal diketones production in a 2l scale fermentation trial. Additional expression of DELTA46 does not alter the quality of the resultant beer in terms of contents of aromatic compounds and organic acids); Saccharomyces cerevisiae [Omura 2008]
- DELTA1-53 (mutant with N-terminal 53-residue deletion: cellular localisation throughout the cytosol rather than in mitochondria); Saccharomyces cerevisiae [Omura 2008]
- DELTA1-66 (mutant with N-terminal 66-residue deletion: weaker cytosolic localisation compared to other mutants. Mutant shows only a small amount of steady-state protein content); Saccharomyces cerevisiae [Omura 2008]
- DELTA1-83 (mutant with N-terminal 83-residue deletion: weaker cytosolic localisation compared to other mutants. Mutant shows only a small amount of steady-state protein content); Saccharomyces cerevisiae [Omura 2008]
- DELTA1-99 (mutant with N-terminal 99-residue deletion: weaker cytosolic localisation compared to other mutants. Mutant shows only a small amount of steady-state protein content); Saccharomyces cerevisiae [Omura 2008]
- DELTA423-430/F431S (mutant enzyme behaves as an active monomer with reduced thermal stability, KM-value for NADPH does not differ considerably from that for the wild-type enzyme, magnesium affinity is dramatically altered by monomerization); Spinacia oleracea [Wessel 1998]
- E195A (mutant enzyme exhibits significantly reduced activities compared to wild-type enzyme); Streptococcus pneumoniae [Kim 2019]
- E195K (mutant enzyme exhibits significantly reduced activities compared to wild-type enzyme); Streptococcus pneumoniae [Kim 2019]
- E195S (crystal structure of the mutants (R49E, D83G, D191G and E195S) reveals local conformational changes only in the NADP(H) binding site. Mutant enzyme exhibits significantly reduced activities compared to wild-type enzyme); Streptococcus pneumoniae [Kim 2019]
- E213D (75% reductoisomerase activity in comparison of wild-type enzyme); Escherichia coli [Tyagi 2005a]
- E213Q (less than 4% reductoisomerase activity in comparison of wild-type enzyme); Escherichia coli [Tyagi 2005a]
- E221D (less than 4% reductoisomerase activity in comparison to wild-type enzyme); Escherichia coli [Tyagi 2005a]
- E221Q (less than 4% reductoisomerase activity in comparison to wild-type enzyme); Escherichia coli [Tyagi 2005a]
- E389D (less than 4% reductoisomerase activity in comparison to wild-type enzyme); Escherichia coli [Tyagi 2005a]
- E389Q (less than 4% reductoisomerase activity in comparison to wild-type enzyme); Escherichia coli [Tyagi 2005a]
- E393D (less than 4% reductoisomerase activity in comparison to wild-type enzyme); Escherichia coli [Tyagi 2005a]
- E393Q (the mutant is insoluble, a soluble form is obtained only after denaturation); Escherichia coli [Tyagi 2005a]
- G50D/S52D (mutant engineered for reversal in cofactor specificity for NADH over NADPH); Methanococcus aeolicus [Brinkmann-Chen 2013]
- H132K (less than 4% reductoisomerase activity in comparison of wild-type enzyme); Escherichia coli [Tyagi 2005a]
- H132Q (less than 4% reductoisomerase activity in comparison of wild-type enzyme); Escherichia coli [Tyagi 2005a]
- K155E (less than 4% reductoisomerase activity in comparison of wild-type enzyme); Escherichia coli [Tyagi 2005a]
- K155Q (less than 4% reductoisomerase activity in comparison of wild-type enzyme); Escherichia coli [Tyagi 2005a]
- K155R (less than 4% reductoisomerase activity in comparison of wild-type enzyme); Escherichia coli [Tyagi 2005a]
- K69L (Km-value for NADP+ in the reaction with 2,3-dihydroxy-3-methylbutanoate is 2.1fold higher than the Km-value of the wild-type enzyme, the turnover-number for the reaction with NADP+ and 2,3-dihydroxy-3-methylbutanoate is lower by a factor 163 compared to wild-type enzyme. Km-value for NADPH in the reaction with acetolactate is comparable to that of the wild-type emzyme, the turnover-number for the reaction with NADP+ and 2,3-dihydroxy-3-methylbutanoate is 1.8fold higher than that of the wild-type enzyme); Escherichia coli [Rane 1997]
- K75Q (Km-value for NADP+ in the reaction with 2,3-dihydroxy-3-methylbutanoate is 2.7fold higher than the Km-value of the wild-type enzyme, the turnover-number for the reaction with NADP+ and 2,3-dihydroxy-3-methylbutanoate is lower by a factor 77.5 compared to wild-type enzyme. Km-value for NADPH in the reaction with acetolactate is lower by a factor 2.9 compared to the Km-value of the wild-type enzyme, the turnover-number for the reaction with NADP+ and 2,3-dihydroxy-3-methylbutanoate is lower by a factor 12.9 compared to wild-type enzyme); Escherichia coli [Rane 1997]
- R48P/S51L/S52D (mutant engineered for reversal in cofactor specificity for NADH over NADPH); Alicyclobacillus acidocaldarius subsp. acidocaldarius [Brinkmann-Chen 2013]
- R48P/S51L/S52D/R84A (mutant engineered for reversal in cofactor specificity for NADH over NADPH); Alicyclobacillus acidocaldarius subsp. acidocaldarius [Brinkmann-Chen 2013]
- R49A (mutant enzyme exhibits significantly reduced activities compared to wild-type enzyme); Streptococcus pneumoniae [Kim 2019]
- R49E (crystal structure of the mutants (R49E, D83G, D191G and E195S) reveals local conformational changes only in the NADP(H) binding site. Mutant enzyme exhibits significantly reduced activities compared to wild-type enzyme); Streptococcus pneumoniae [Kim 2019]
- R49G (mutant enzyme exhibits significantly reduced activities compared to wild-type enzyme); Streptococcus pneumoniae [Kim 2019]
- R68D/K69L/K75V/R76D (turnover-number for reaction with NADH and acetolactate is 48fold higher compared to wild-type enzyme, turnover-number for reaction with NADPH and acetolactate is lower by factor 3.7 compared to wild-type enzyme, Km-value for NADH in the reaction with NADH and acetolactate is lower by a factor 10.8 compared to wild-type enzyme, Km-value for NADH in the reaction with NADPH and acetolactate is 30fold higher compared to wild-type enzyme); Escherichia coli [Rane 1997]
- R68Q (Km-value for NADP+ in the reaction with 2,3-dihydroxy-3-methylbutanoate is 6.9fold higher than the Km-value of the wild-type enzyme, the turnover-number for the reaction with NADP+ and 2,3-dihydroxy-3-methylbutanoate is lower by a factor 345 compared to wild-type enzyme. Km-value for NADPH in the reaction with acetolactate is 3.4fold higher thahn that of the wild-type enzyme, the turnover-number for the reaction with NADP+ and 2,3-dihydroxy-3-methylbutanoate is lower by a factor 18 compared to wild-type enzyme); Escherichia coli [Rane 1997]
- R76D (turnover-number for reaction with NADH and acetolactate is 48fold higher compared to wild-type enzyme, turnover-number for reaction with NADPH and acetolactate is lower by factor 4 compared to wild-type enzyme, Km-value for NADH in the reaction with NADH and acetolactate is lower by a factor 2.5 compared to wild-type enzyme, Km-value for NADPH in the reaction with NADPH and acetolactate is 55fold higher compared to wild-type enzyme); Escherichia coli [Rane 1997]
- R76Q (Km-value for NADP+ in the reaction with 2,3-dihydroxy-3-methylbutanoate is 17.1fold higher than the Km-value of the wild-type enzyme, the turnover-number for the reaction with NADP+ and 2,3-dihydroxy-3-methylbutanoate is lower by a factor 258 compared to wild-type enzyme. Km-value for NADPH in the reaction with acetolactate is 5fold higher than that of the wild-type enzyme, the turnover-number for the reaction with NADP+ and 2,3-dihydroxy-3-methylbutanoate is lower by a factor 19.5 compared to wild-type enzyme); Escherichia coli [Rane 1997]
- R76Q/R68A (turnover-number for reaction with NADH and acetolactate is 20fold higher compared to wild-type enzyme, turnover-number for reaction with NADPH and acetolactate is lower by factor 28 compared to wild-type enzyme, Km-value for NADH in the reaction with NADH and acetolactate is comparable to that of wild-type enzyme, Km-value for NADPH in the reaction with NADPH and acetolactate is 22fold higher compared to wild-type enzyme); Escherichia coli [Rane 1997]
- S414A (less than 4% reductoisomerase activity in comparison to wild-type enzyme); Escherichia coli [Tyagi 2005a]
- S414T (less than 4% reductoisomerase activity in comparison to wild-type enzyme); Escherichia coli [Tyagi 2005a]
- S53A (mutant enzyme exhibits significantly reduced activities compared to wild-type enzyme); Streptococcus pneumoniae [Kim 2019]
- S53G (mutant enzyme exhibits significantly reduced activities compared to wild-type enzyme); Streptococcus pneumoniae [Kim 2019]
- S53K (mutant enzyme exhibits significantly reduced activities compared to wild-type enzyme); Streptococcus pneumoniae [Kim 2019]
- S53T (mutant enzyme exhibits significantly reduced activities compared to wild-type enzyme); Streptococcus pneumoniae [Kim 2019]
- T84S (the mutant shows increased catalytic efficiency compared to the wild type enzyme); Meiothermus ruber [Reisse 2015]

Subunits:
- x * 55000, SDS-PAGE; Escherichia coli [Aulabaugh 1990]
- dimer; Mycobacterium tuberculosis [Wun 2020, Krishna 2020]
- dimer (2 * 120000, Arabidopsis thaliana acetohydroxy acid synthase genetically fused in frame with the nucleotide sequence coding for the Spinacia oleracea acetohydroxy acid isomeroreductase and expressed in Escherichia coli, SDS-PAGE); Spinacia oleracea [Dumas 1997]
- dimer (2 * 36000, SDS-PAGE); Corynebacterium glutamicum [Lee 2019]
- dimer (2 * 56850, calculation from acid sequence); Spinacia oleracea [Dumas 1992]
- dimer (2 * 57000, SDS-PAGE); Spinacia oleracea [Dumas 1992]
- dimer (2 * 59000, SDS-PAGE); Hordeum vulgare [Durner 1993]
- dimer (structure-function relationship, effects of ligand, Mg2+ and NADPH, binding on the enzyme conformation, overview); Oryza sativa [Leung 2009]
- dimer (the enzyme retains dimeric arrangement in solution); Streptococcus pneumoniae [Kim 2019]
- dodecamer; Pseudomonas aeruginosa, Campylobacter jejuni [Ahn 2003, Wun 2020]
- dodecamer (the dodecameric architecture is assembled by six dimeric units which are positioned on the tetrahedron edges to form a tetrahedron with T symmetry); Saccharolobus solfataricus [Chen 2019]
- homodimer; Sulfolobus acidocaldarius [Chen 2018]
- homodimer (2 * 37155, mass spectrometry); Mycobacterium tuberculosis [Lv 2016]
- homohexamer; Pseudomonas aeruginosa [Eom 2002]
- monomer (1 * 39000, calculated from amino acid sequence); Meiothermus ruber [Reisse 2015]
- monomer (1 * 40000, SDS-PAGE); Meiothermus ruber [Reisse 2015]
- tetramer (4 * 52428, calculated); Escherichia coli [Wong 2012]
- tetramer (4 * 57000, equilibrium sedimentation after treatment with 0.1 M 2-mercaptoethanol and 6 M guanidine hydrochloride); Salmonella enterica subsp. enterica serovar Typhimurium [Hofler 1975]
- tetramer (4 * 59000, SDS-PAGE); Spinacia oleracea [Dumas 1989]
- tetramer (three-dimensional enzyme structure, subunit domain structures, surface contact and interlock, crystal structure analysis, overview); Escherichia coli [Tyagi 2005b]

Enzyme: EC 1.1.1.86: ketol-acid reductoisomerase (NADP+).

References:
[Ryan 1974] Ryan, E.D.; Kohlhaw, G.B. Subcellular localization of isoleucine-valine biosynthetic enzymes in yeast (1974), J. Bacteriol., 120, 631-637.
[Arfin 1969] Arfin, S.M.; Umbarger, H.E. Purification and properties of the acetohydroxy acid isomeroreductase of Salmonella typhimurium (1969), J. Biol. Chem., 244, 1118-1127.
[Kiritani 1966] Kiritani, K.; Narise, S.; Wagner, R.P. The reductoisomerase of Neurospora crassa (1966), J. Biol. Chem., 241, 2047-2051.
[Hofler 1975] Hofler, J.G.; Decedue, C.J.; Luginbuhl, G.H.; Reynolds, J.A.; Burns, R.O. The subunit structure of alpha-acetohydroxyacid isomeroreductase from Salmonella typhimurium (1975), J. Biol. Chem., 250, 877-882.
[Dumas 1989] Dumas, R.; Joyard, J.; Douce, R. Purification and characterization of acetohydroxyacid reductoisomerase from spinach chloroplasts (1989), Biochem. J., 262, 971-976.
[Aulabaugh 1990] Aulabaugh, A.; Schloss, J.V. Oxalyl hydroxamates as reaction-intermediate analogues for ketol-acid reductoisomerase (1990), Biochemistry, 29, 2824-2830.
[Dumas 1992] Dumas, R.; Job, D.; Ortholand, J.Y.; Emeric, G.; Greiner, A.; Douce, R. Isolation and kinetic properties of acetohydroxy acid isomeroreductase from spinach (Spinacia oleracea) chloroplasts overexpressed in Escherichia coli (1992), Biochem. J., 288, 865-874.
[Durner 1993] Durner, J.; Knoerzer, O.C.; Boeger, P. Ketol-acid reductoisomerase from barley (Hordeum vulgare). Purification, properties, and specific inhibition (1993), Plant Physiol., 103, 903-910.
[Dumas 1994] Dumas, R.; Cornillon-Bertrand, C.; Guigue-Talet, P.; Genix, P.; Douce, R.; Job, D. Interactions of plant acetohydroxy acid isomeroreductase with reaction intermediate analogues: correlation of the slow, competitive, inhibition kinetics of enzyme activity and herbicidal effects (1994), Biochem. J., 301, 813-820.
[Rane 1997] Rane, M.J.; Calvo, K.C. Reversal of the nucleotide specificity of ketol acid reductoisomerase by site-directed mutagenesis identifies the NADPH binding site (1997), Arch. Biochem. Biophys., 338, 83-89.
[Dumas 1997] Dumas, R.; Biou, V.; Douce, R. Purification and characterization of a fusion protein of plant acetohydroxy acid synthase and acetohydroxy acid isomeroreductase (1997), FEBS Lett., 408, 156-160.
[Wessel 1998] Wessel, P.M.; Biou, V.; Douce, R.; Dumas, R. A loop deletion in the plant acetohydroxy acid isomeroreductase homodimer generates an active monomer with reduced stability and altered magnesium affinity (1998), Biochemistry, 37, 12753-12760.
[Eom 2002] Eom, S.J.; Ahn, H.J.; Yoon, H.J.; Lee, B.I.; Bae, S.H.; Baek, S.H.; Suh, S.W. Crystallization and preliminary X-ray crystallographic analysis of acetohydroxy acid isomeroreductase from Pseudomonas aeruginosa (2002), Acta Crystallogr. Sect. D, 58, 2145-2146.
[Tyagi 2005a] Tyagi, R.; Lee, Y.T.; Guddat, L.W.; Duggleby, R.G. Probing the mechanism of the bifunctional enzyme ketol-acid reductoisomerase by site-directed mutagenesis of the active site (2005), FEBS J., 272, 593-602.
[Leyval 2003] Leyval, D.; Uy, D.; Delaunay, S.; Goergen, J.L.; Engasser, J.M. Characterisation of the enzyme activities involved in the valine biosynthetic pathway in a valine-producing strain of Corynebacterium glutamicum (2003), J. Biotechnol., 104, 241-252.
[Ahn 2003] Ahn, H.J.; Eom, S.J.; Yoon, H.J.; Lee, B.I.; Cho, H.; Suh, S.W. Crystal structure of class I acetohydroxy acid isomeroreductase from Pseudomonas aeruginosa (2003), J. Mol. Biol., 328, 505-515.
[Grenville-Briggs 2005] Grenville-Briggs, L.J.; Avrova, A.O.; Bruce, C.R.; Williams, A.; Whisson, S.C.; Birch, P.R.; van West, P. Elevated amino acid biosynthesis in Phytophthora infestans during appressorium formation and potato infection (2005), Fungal Genet. Biol., 42, 244-256.
[Zabalza 2005] Zabalza, A.; Gonzalez, E.M.; Arrese-Igor, C.; Royuela, M. Fermentative metabolism is induced by inhibiting different enzymes of the branched-chain amino acid biosynthesis pathway in pea plants (2005), J. Agric. Food Chem., 53, 7486-7493.
[Wang 2005] Wang, B.L.; Duggleby, R.G.; Li, Z.M.; Wang, J.G.; Li, Y.H.; Wang, S.H.; Song, H.B. Synthesis, crystal structure and herbicidal activity of mimics of intermediates of the KARI reaction (2005), Pest Manag. Sci., 61, 407-412.
[Lee 2005] Lee, Y.; Ta, H.T.; Duggleby, R.G. Cyclopropane-1,1-dicarboxylate is a slow-, tight-binding inhibitor of rice ketol-acid reductoisomerase (2005), Plant Sci., 168, 1035-1040.
[Tyagi 2005b] Tyagi, R.; Duquerroy, S.; Navaza, J.; Guddat, L.W.; Duggleby, R.G. The crystal structure of a bacterial class II ketol-acid reductoisomerase: domain conservation and evolution (2005), Protein Sci., 14, 3089-3100.
[Fitzgerald-Hughes 2007] Fitzgerald-Hughes, D.H.; Coleman, D.C.; OConnell, B.C. Differentially expressed proteins in derivatives of Candida albicans displaying a stable histatin 3-resistant phenotype (2007), Antimicrob. Agents Chemother., 51, 2793-2800.
[Omura 2008] Omura, F. Targeting of mitochondrial Saccharomyces cerevisiae Ilv5p to the cytosol and its effect on vicinal diketone formation in brewing (2008), Appl. Microbiol. Biotechnol., 78, 503-513.
[Wang 2009a] Wang, B.; Ma, Y.; Li, Y.; Wang, S.; Li, Z. The design, synthesis of amide KARI inhibitors and their biological activities (2009), Front. Chem. Chin., 4, 186-190.
[Liu 2009] Liu, X.H.; Zhang, C.Y.; Guo, W.C.; Li, Y.H.; Chen, P.Q.; Wang, T.; Dong, W.L.; Wang, B.L.; Sun, H.W.; Li, Z.M. Synthesis, bioactivity and SAR study of N-(5-substituted-1,3,4-thiadiazol-2-yl)-N-cyclopropylformyl-thioureas as ketol-acid reductoisomerase inhibitors (2009), J. Enzyme Inhib. Med. Chem., 24, 545-552.
[Leung 2009] Leung, E.W.; Guddat, L.W. Conformational changes in a plant ketol-acid reductoisomerase upon Mg2+ and NADPH binding as revealed by two crystal structures (2009), J. Mol. Biol., 389, 167-182.
[Wong 2012] Wong, S.H.; Lonhienne, T.G.; Winzor, D.J.; Schenk, G.; Guddat, L.W. Bacterial and plant ketol-acid reductoisomerases have different mechanisms of induced fit during the catalytic cycle (2012), J. Mol. Biol., 424, 168-179.
[Reisse 2015] Reisse, S.; Garbe, D.; Brueck, T. Identification and optimization of a novel thermo- and solvent stable ketol-acid reductoisomerase for cell free isobutanol biosynthesis (2015), Biochimie, 108, 76-84.
[Tadrowski 2016] Tadrowski, S.; Pedroso, M.M.; Sieber, V.; Larrabee, J.A.; Guddat, L.W.; Schenk, G. Metal ions play an essential catalytic role in the mechanism of ketol-acid reductoisomerase (2016), Chemistry, 22, 7427-7436.
[Lv 2016] Lv, Y.; Kandale, A.; Wun, S.J.; McGeary, R.P.; Williams, S.J.; Kobe, B.; Sieber, V.; Schembri, M.A.; Schenk, G.; Guddat, L.W. Crystal structure of Mycobacterium tuberculosis ketol-acid reductoisomerase at 1.0 A resolution - a potential target for anti-tuberculosis drug discovery (2016), FEBS J., 283, 1184-1196.
[Verdel-Aranda 2015] Verdel-Aranda, K.; Lopez-Cortina, S.T.; Hodgson, D.A.; Barona-Gomez, F. Molecular annotation of ketol-acid reductoisomerases from Streptomyces reveals a novel amino acid biosynthesis interlock mediated by enzyme promiscuity (2015), Microb. Biotechnol., 8, 239-252.
[Brinkmann-Chen 2013] Brinkmann-Chen, S.; Flock, T.; Cahn, J.; Snow, C.; Brustad, E.; McIntosh, J.; Meinhold, P.; Zhang, L.; Arnold, F. General approach to reversing ketol-acid reductoisomerase cofactor dependence from NADPH to NADH (2013), Proc. Natl. Acad. Sci. USA, 110, 10946-10951.
[Wun 2020] Wun, S.J.; Johnson, L.A.; You, L.; McGeary, R.P.; Brueck, T.; Schenk, G.; Guddat, L.W. Inhibition studies of ketol-acid reductoisomerases from pathogenic microorganisms (2020), Arch. Biochem. Biophys., 692, 108516 .
[Yu 2020] Yu, M.J.; Wu, J.; Chen, S.L. Mechanism and inhibitor exploration with binuclear Mg ketol-acid reductoisomerase targeting the biosynthetic pathway of branched-chain amino acids (2020), ChemBioChem, 21, 381-391 .
[Bayaraa 2020] Bayaraa, T.; Kurz, J.L.; Patel, K.M.; Hussein, W.M.; Bilyj, J.K.; West, N.P.; Schenk, G.; McGeary, R.P.; Guddat, L.W. Discovery, synthesis and evaluation of a ketol-acid reductoisomerase inhibitor (2020), Chemistry, 26, 8958-8968 .
[Lin 2021] Lin, X.; Kurz, J.L.; Patel, K.M.; Wun, S.J.; Hussein, W.M.; Lonhienne, T.; West, N.P.; McGeary, R.P.; Schenk, G.; Guddat, L.W. Discovery of a pyrimidinedione derivative with potent inhibitory activity against Mycobacterium tuberculosis ketol-acid reductoisomerase (2021), Chemistry, 27, 3130-3141 .
[Kim 2019] Kim, G.; Shin, D.; Lee, S.; Yun, J.; Lee, S. Crystal structure of ILvC, a ketol-acid reductoisomerase, from Streptococcus pneumoniae (2019), Crystals, 9, 551 .
[Krishna 2020] Krishna, V.S.; Zheng, S.; Rekha, E.M.; Nallangi, R.; Sai Prasad, D.V.; George, S.E.; Guddat, L.W.; Sriram, D. Design and development of ((4-methoxyphenyl)carbamoyl) (5-(5-nitrothiophen-2-yl)-1,3,4-thiadiazol-2-yl)amide analogues as Mycobacterium tuberculosis ketol-acid reductoisomerase inhibitors (2020), Eur. J. Med. Chem., 193, 112178 .
[Lee 2019] Lee, D.; Hong, J.; Kim, K.J. Crystal structure and biochemical characterization of ketol-acid reductoisomerase from Corynebacterium glutamicum (2019), J. Agric. Food Chem., 67, 8527-8535 .
[Chen 2019] Chen, C.Y.; Chang, Y.C.; Lin, B.L.; Lin, K.F.; Huang, C.H.; Hsieh, D.L.; Ko, T.P.; Tsai, M.D. Use of cryo-EM To uncover structural bases of pH effect and cofactor bispecificity of ketol-acid reductoisomerase (2019), J. Am. Chem. Soc., 141, 6136-6140 .
[Krishna 2019] Krishna, V.S.; Zheng, S.; Rekha, E.M.; Guddat, L.W.; Sriram, D. Discovery and evaluation of novel Mycobacterium tuberculosis ketol-acid reductoisomerase inhibitors as therapeutic drug leads (2019), J. Comput. Aided Mol. Des., 33, 357-366 .
[Chen 2018] Chen, C.; Ko, T.; Lin, K.; Lin, B.; Huang, C.; Chiang, C.; Horng, J. NADH/NADPH bi-cofactor-utilizing and thermoactive ketol-acid reductoisomerase from Sulfolobus acidocaldarius (2018), Sci. Rep., 8, 7176 .